Cadmium Chloride (part 24 of 32)
Mus musculus, Comparative Toxicogenomics Database, MeSH D019256

- [Cadmium Chloride results in increased abundance of Cadmium] which results in decreased expression of SOS1 mRNA (PMID 37236586)
- [Cadmium Chloride results in increased abundance of Cadmium] which results in increased expression of SOS2 mRNA (PMID 37236586)
- [Cadmium Chloride results in increased abundance of Cadmium] which results in decreased expression of SOWAHC mRNA (PMID 37236586)
- [Cadmium Chloride results in increased abundance of Cadmium] which results in increased expression of SOX18 mRNA (PMID 37236586)
- [Cadmium Chloride results in increased abundance of Cadmium] which results in increased expression of SOX6 mRNA (PMID 37236586)
- [Cadmium Chloride results in increased abundance of Cadmium] which results in decreased expression of SP1 mRNA (PMID 37236586)
- [Cadmium Chloride results in increased abundance of Cadmium] which results in increased expression of SP100 mRNA (PMID 37236586)
- [Tetradecanoylphorbol Acetate co-treated with [Cadmium Chloride results in increased abundance of Cadmium]] affects the expression of SP110 mRNA (PMID 31904401)
- [Cadmium Chloride results in increased abundance of Cadmium] which results in decreased expression of SP3 mRNA (PMID 37236586)
- [Cadmium Chloride results in increased abundance of Cadmium] which results in decreased expression of SPACA6 mRNA (PMID 37325564)
- [Cadmium Chloride results in increased abundance of Cadmium] which results in increased expression of SPACA6 mRNA (PMID 37236586)
- [Cadmium Chloride results in increased abundance of Cadmium] which results in decreased expression of SPARCL1 mRNA (PMID 37325564)
- [Cadmium Chloride results in increased abundance of Cadmium] which results in decreased expression of SPART mRNA (PMID 37236586)
- [Cadmium Chloride results in increased abundance of Cadmium] which results in decreased expression of SPATA13 mRNA (PMID 37236586)
- [Cadmium Chloride results in increased abundance of Cadmium] which results in decreased expression of SPATA17 mRNA (PMID 28111341)
- [Cadmium Chloride results in increased abundance of Cadmium] which results in decreased expression of SPATA2 mRNA (PMID 28111341)
- [Cadmium Chloride results in increased abundance of Cadmium] which results in increased expression of SPATA2L mRNA (PMID 37236586)
- [Cadmium Chloride results in increased abundance of Cadmium] which results in increased expression of SPATA6L mRNA (PMID 37236586)
- [Cadmium Chloride results in increased abundance of Cadmium] which results in increased expression of SPCS1 mRNA (PMID 37236586)
- [Cadmium Chloride results in increased abundance of Cadmium] which results in decreased expression of SPCS3 mRNA (PMID 37236586)
- [Tetradecanoylphorbol Acetate co-treated with [Cadmium Chloride results in increased abundance of Cadmium]] affects the expression of SPEER2 mRNA (PMID 31904401)
- [Cadmium Chloride results in increased abundance of Cadmium] which results in increased expression of SPEER4E2 mRNA (PMID 28111341)
- [Cadmium Chloride results in increased abundance of Cadmium] which results in decreased expression of SPHK2 mRNA (PMID 28111341, 37236586)
- [Cadmium Chloride results in increased abundance of Cadmium] which results in decreased expression of SPIN1 mRNA (PMID 37236586)
- [Cadmium Chloride results in increased abundance of Cadmium] which results in decreased expression of SPMIP4 mRNA (PMID 37236586)
- [Cadmium Chloride results in increased abundance of Cadmium] which results in increased expression of SPN mRNA (PMID 37325564)
- [Cadmium Chloride results in increased abundance of Cadmium] which results in decreased expression of SPOCK1 mRNA (PMID 37325564)
- [Cadmium Chloride results in increased abundance of Cadmium] which results in decreased expression of SPON2 mRNA (PMID 37236586)
- [Cadmium Chloride results in increased abundance of Cadmium] which results in increased expression of SPOP mRNA (PMID 37236586)
- [Cadmium Chloride results in increased abundance of Cadmium] which results in decreased expression of SPOPL mRNA (PMID 37236586)
- [Methylnitronitrosoguanidine co-treated with Cadmium Chloride] results in increased expression of SPP1 mRNA (PMID 19840844)
- [Tetradecanoylphorbol Acetate co-treated with [Cadmium Chloride results in increased abundance of Cadmium]] affects the expression of SPP1 mRNA (PMID 31904401)
- [Cadmium Chloride results in increased abundance of Cadmium] which results in decreased expression of SPPL2B mRNA (PMID 37236586)
- [Cadmium Chloride results in increased abundance of Cadmium] which results in increased expression of SPR mRNA (PMID 37236586)
- [Cadmium Chloride results in increased abundance of Cadmium] which results in increased expression of SPRING1 mRNA (PMID 37236586)
- [Cadmium Chloride results in increased abundance of Cadmium] which results in increased expression of SPRY4 mRNA (PMID 37236586)
- [Cadmium Chloride results in increased abundance of Cadmium] which affects the expression of SPRYD7 mRNA (PMID 28111341)
- [Cadmium Chloride results in increased abundance of Cadmium] which results in decreased expression of SPSB3 mRNA (PMID 37236586)
- [Cadmium Chloride results in increased abundance of Cadmium] which results in increased expression of SPSB4 mRNA (PMID 37236586)
- [Cadmium Chloride results in increased abundance of Cadmium] which results in decreased expression of SPTAN1 mRNA (PMID 28111341)
- [Cadmium Chloride results in increased abundance of Cadmium] which results in increased expression of SPTBN2 mRNA (PMID 37236586)
- [Cadmium Chloride results in increased abundance of Cadmium] which results in decreased expression of SPTSSA mRNA (PMID 37236586)
- [Cadmium Chloride results in increased abundance of Cadmium] which results in increased expression of SPTSSA mRNA (PMID 37325564)
- [Cadmium Chloride results in increased abundance of Cadmium] which results in increased expression of SQLE mRNA (PMID 37236586)
- 3-(2,4-dichloro-5-methoxyphenyl)-2-sulfanyl-4(3H)-quinazolinone inhibits the reaction [[Cadmium Chloride results in increased abundance of Cadmium] which results in increased expression of SQSTM1 protein] (PMID 34952138)
- 4,6-dimorpholino-N-(4-nitrophenyl)-1,3,5-triazin-2-amine inhibits the reaction [Cadmium Chloride results in decreased expression of SQSTM1 mRNA] (PMID 35843418)
- [Cadmium Chloride results in increased abundance of Cadmium] which results in decreased expression of SQSTM1 mRNA (PMID 28111341)
- [Cadmium Chloride results in increased abundance of Cadmium] which results in decreased expression of SQSTM1 protein (PMID 36336208)
- [Cadmium Chloride results in increased abundance of Cadmium] which results in increased expression of SQSTM1 mRNA (PMID 36336035)
- [Cadmium Chloride results in increased abundance of Cadmium] which results in increased expression of SQSTM1 protein (PMID 31862506, 32935165, 34952138)
- Chloroquine inhibits the reaction [Cadmium Chloride results in decreased expression of SQSTM1 mRNA] (PMID 35843418)
- Chloroquine inhibits the reaction [Cadmium Chloride results in decreased expression of SQSTM1 protein] (PMID 35843418)
- Cholesterol inhibits the reaction [Cadmium Chloride results in decreased expression of SQSTM1 protein] (PMID 29486218)
- [Cadmium Chloride results in increased abundance of Cadmium] which results in decreased expression of SRA1 mRNA (PMID 37236586)
- [Cadmium Chloride results in increased abundance of Cadmium] which results in increased expression of SRBD1 mRNA (PMID 37236586)
- 4-(2-aminoethyl)benzenesulfonylfluoride inhibits the reaction [Cadmium Chloride results in increased phosphorylation of and results in increased activity of SRC protein] (PMID 23376140)
- [Cadmium Chloride co-treated with TNFSF11] results in increased expression of SRC mRNA (PMID 21723911)
- Cadmium Chloride promotes the reaction [STAT3 protein binds to SRC protein] (PMID 23376140)
- [Cadmium Chloride results in increased abundance of Reactive Oxygen Species] which results in increased activity of SRC protein (PMID 23376140)
- Cadmium Chloride results in increased phosphorylation of and results in increased activity of SRC protein (PMID 23376140)
- [Cadmium Chloride results in increased abundance of Cadmium] which results in decreased expression of SRCIN1 mRNA (PMID 37325564)
- [Cadmium Chloride results in increased abundance of Cadmium] which results in increased expression of SRD5A1 mRNA (PMID 37236586)
- [Cadmium Chloride results in increased abundance of Cadmium] which results in increased expression of SREBF1 mRNA (PMID 37236586)
- [Cadmium Chloride results in increased abundance of Cadmium] which results in increased expression of SREBF2 mRNA (PMID 37236586)
- [Cadmium Chloride results in increased abundance of Cadmium] which results in decreased expression of SRF mRNA (PMID 37236586)
- [Cadmium Chloride results in increased abundance of Cadmium] which results in decreased expression of SRFBP1 mRNA (PMID 28111341)
- [Cadmium Chloride results in increased abundance of Cadmium] which results in decreased expression of SRGAP1 mRNA (PMID 37236586)
- [Cadmium Chloride results in increased abundance of Cadmium] which results in decreased expression of SRGN mRNA (PMID 37236586)
- [Cadmium Chloride results in increased abundance of Cadmium] which results in increased expression of SRL mRNA (PMID 37236586)
- [Cadmium Chloride results in increased abundance of Cadmium] which results in increased expression of SRP54A mRNA (PMID 37236586)
- [Cadmium Chloride results in increased abundance of Cadmium] which results in decreased expression of SRPK1 mRNA (PMID 37325564)
- [Cadmium Chloride results in increased abundance of Cadmium] which results in increased expression of SRPK2 mRNA (PMID 28111341)
- [Cadmium Chloride results in increased abundance of Cadmium] which results in decreased expression of SRRM1 mRNA (PMID 37236586)
- [Cadmium Chloride results in increased abundance of Cadmium] which results in decreased expression of SRRM2 mRNA (PMID 37236586, 37325564)
- [Cadmium Chloride results in increased abundance of Cadmium] which results in decreased expression of SRRT mRNA (PMID 37236586, 37325564)
- [Cadmium Chloride results in increased abundance of Cadmium] which results in decreased expression of SRSF1 mRNA (PMID 28111341)
- [Cadmium Chloride results in increased abundance of Cadmium] which affects the expression of SRSF10 mRNA (PMID 28111341)
- [Cadmium Chloride results in increased abundance of Cadmium] which results in decreased expression of SRSF2 mRNA (PMID 37236586)
- [Cadmium Chloride results in increased abundance of Cadmium] which results in decreased expression of SRSF3 mRNA (PMID 37236586)
- [Acetylcysteine affects the abundance of Reactive Oxygen Species] inhibits the reaction [Cadmium Chloride results in increased expression of SRXN1 mRNA] (PMID 22003191)
- [Cadmium Chloride results in increased abundance of Cadmium] which results in decreased expression of SSBP3 mRNA (PMID 37236586, 37325564)
- [Cadmium Chloride results in increased abundance of Cadmium] which results in increased expression of SSBP4 mRNA (PMID 37325564)
- [Cadmium Chloride results in increased abundance of Cadmium] which results in increased expression of SSH2 mRNA (PMID 37236586)
- [Cadmium Chloride results in increased abundance of Cadmium] which results in decreased expression of SSR2 mRNA (PMID 28111341, 37236586)
- [Cadmium Chloride results in increased abundance of Cadmium] which results in increased expression of SSR3 mRNA (PMID 37325564)
- [Cadmium Chloride results in increased abundance of Cadmium] which results in decreased expression of ST3GAL1 mRNA (PMID 37236586)
- [Cadmium Chloride results in increased abundance of Cadmium] which results in increased expression of ST3GAL4 mRNA (PMID 37325564)
- [Cadmium Chloride results in increased abundance of Cadmium] which results in increased expression of ST6GAL1 mRNA (PMID 37325564)
- [Cadmium Chloride results in increased abundance of Cadmium] which results in increased expression of ST7L mRNA (PMID 28111341)
- [Cadmium Chloride results in increased abundance of Cadmium] which results in increased expression of STAB1 mRNA (PMID 37236586)
- [Cadmium Chloride results in increased abundance of Cadmium] which results in decreased expression of STAM mRNA (PMID 37236586)
- [Cadmium Chloride results in increased abundance of Cadmium] which results in decreased expression of STAMBP mRNA (PMID 37236586)
- [Cadmium Chloride results in increased abundance of Cadmium] which results in decreased expression of STAR protein (PMID 32199951)
- cyanidin-3-O-beta-glucopyranoside inhibits the reaction [Cadmium Chloride results in decreased expression of STAR protein] (PMID 31014900)
- pifithrin inhibits the reaction [[Cadmium Chloride results in increased abundance of Cadmium] which results in decreased expression of STAR protein] (PMID 32199951)
- pyrazolanthrone inhibits the reaction [[Cadmium Chloride results in increased abundance of Cadmium] which results in decreased expression of STAR protein] (PMID 32199951)
- Sodium Selenite inhibits the reaction [Cadmium Chloride results in decreased activity of STAR protein] (PMID 22828241)
- [Cadmium Chloride results in increased abundance of Cadmium] which results in increased expression of STARD4 mRNA (PMID 37236586)
- [Cadmium Chloride results in increased abundance of Cadmium] which results in decreased expression of STARD5 mRNA (PMID 37325564)
- [Cadmium Chloride results in increased abundance of Cadmium] which results in increased expression of STARD5 mRNA (PMID 37236586)
- [Cadmium Chloride results in increased abundance of Cadmium] which results in decreased expression of STARD6 mRNA (PMID 28111341)
- [Cadmium Chloride results in increased abundance of Cadmium] which results in decreased expression of STARD9 mRNA (PMID 37325564)
- [Cadmium Chloride results in increased abundance of Cadmium] which results in increased phosphorylation of and affects the localization of STAT1 protein (PMID 32917723)
- 4-(2-aminoethyl)benzenesulfonylfluoride inhibits the reaction [Cadmium Chloride results in increased phosphorylation of and results in increased activity of STAT3 protein] (PMID 23376140)
- Acetylcysteine inhibits the reaction [Cadmium Chloride results in increased expression of STAT3 mRNA] (PMID 23948867)
- Cadmium Chloride results in increased phosphorylation of and results in increased activity of STAT3 protein (PMID 23376140)
- Gefitinib inhibits the reaction [Cadmium Chloride results in increased expression of STAT3 mRNA] (PMID 23948867)
- Gefitinib inhibits the reaction [Cadmium Chloride results in increased phosphorylation of STAT3 protein] (PMID 23948867)
- [Cadmium Chloride results in increased abundance of Cadmium] which results in decreased expression of STAT5B mRNA (PMID 37236586)
- [Cadmium Chloride results in increased abundance of Cadmium] which results in decreased expression of STAT6 mRNA (PMID 37325564)
- [Cadmium Chloride results in increased abundance of Cadmium] which results in increased expression of STAT6 mRNA (PMID 37236586)
- [Cadmium Chloride results in increased abundance of Cadmium] which affects the expression of STAU1 mRNA (PMID 28111341)
- [Cadmium Chloride results in increased abundance of Cadmium] which results in increased expression of STBD1 mRNA (PMID 37236586)
- [Cadmium Chloride results in increased abundance of Cadmium] which affects the expression of STEAP2 mRNA (PMID 28111341)
- [Cadmium Chloride results in increased abundance of Cadmium] which results in increased expression of STEAP2 mRNA (PMID 37236586)
- [Cadmium Chloride results in increased abundance of Cadmium] which results in increased expression of STEAP4 mRNA (PMID 37325564)
- [Cadmium Chloride results in increased abundance of Cadmium] which results in decreased expression of STEEP1 mRNA (PMID 37236586)
- [Cadmium Chloride results in increased abundance of Cadmium] which results in increased expression of STIM1 mRNA (PMID 37236586)
- [Cadmium Chloride results in increased abundance of Cadmium] which results in increased expression of STIM2 mRNA (PMID 37236586)
- [Cadmium Chloride results in increased abundance of Cadmium] which affects the expression of STIMATE mRNA (PMID 37236586)
- [Cadmium Chloride results in increased abundance of Cadmium] which results in increased expression of STING1 mRNA (PMID 28111341)
- mitoquinone inhibits the reaction [Cadmium Chloride results in increased expression of STING1 protein] (PMID 39587603)
- RU.521 inhibits the reaction [Cadmium Chloride results in increased expression of STING1 mRNA] (PMID 39587603)
- RU.521 inhibits the reaction [Cadmium Chloride results in increased expression of STING1 protein] (PMID 39587603)
- [Cadmium Chloride results in increased abundance of Cadmium] which results in decreased expression of STIP1 mRNA (PMID 37325564)
- [Cadmium Chloride results in increased abundance of Cadmium] which results in decreased expression of STK11 mRNA (PMID 37236586)
- [Cadmium Chloride results in increased abundance of Cadmium] which results in increased expression of STK11 mRNA (PMID 28111341)
- [Cadmium Chloride results in increased abundance of Cadmium] which affects the expression of STK16 mRNA (PMID 28111341)
- [Cadmium Chloride results in increased abundance of Cadmium] which results in increased expression of STK16 mRNA (PMID 37236586)
- [Cadmium Chloride results in increased abundance of Cadmium] which results in increased expression of STK17B mRNA (PMID 37236586)
- [Cadmium Chloride results in increased abundance of Cadmium] which results in decreased expression of STK24 mRNA (PMID 37236586)
- [Cadmium Chloride results in increased abundance of Cadmium] which results in decreased expression of STK3 mRNA (PMID 37236586)
- [Cadmium Chloride results in increased abundance of Cadmium] which results in increased expression of STK35 mRNA (PMID 37236586)
- [Cadmium Chloride results in increased abundance of Cadmium] which results in increased expression of STK38L mRNA (PMID 28111341)
- [Cadmium Chloride results in increased abundance of Cadmium] which results in increased expression of STMN1 mRNA (PMID 37236586)
- [Cadmium Chloride results in increased abundance of Cadmium] which results in increased expression of STOML1 mRNA (PMID 37325564)
- [Cadmium Chloride results in increased abundance of Cadmium] which results in decreased expression of STOX2 mRNA (PMID 37325564)
- [Cadmium Chloride results in increased abundance of Cadmium] which results in decreased expression of STRA6L mRNA (PMID 37236586)
- [Cadmium Chloride results in increased abundance of Cadmium] which results in increased expression of STUB1 mRNA (PMID 37236586)
- [Cadmium Chloride results in increased abundance of Cadmium] which results in increased expression of STX12 mRNA (PMID 37236586)
- [Cadmium Chloride results in increased abundance of Cadmium] which results in decreased expression of STX16 mRNA (PMID 37236586)
- [Cadmium Chloride results in increased abundance of Cadmium] which results in decreased expression of STX3 mRNA (PMID 37236586)
- [Cadmium Chloride results in increased abundance of Cadmium] which results in decreased expression of STX4A mRNA (PMID 37236586, 37325564)
- [Cadmium Chloride results in increased abundance of Cadmium] which results in decreased expression of STX7 mRNA (PMID 37236586)
- [Cadmium Chloride results in increased abundance of Cadmium] which results in increased expression of STXBP4 mRNA (PMID 37236586)
- [Cadmium Chloride results in increased abundance of Cadmium] which results in increased expression of STXBP6 mRNA (PMID 37236586)
- [Cadmium Chloride results in increased abundance of Cadmium] which results in increased expression of STYX mRNA (PMID 28111341)
- [Cadmium Chloride results in increased abundance of Cadmium] which results in increased expression of SUCLA2 mRNA (PMID 37236586)
- [Cadmium Chloride results in increased abundance of Cadmium] which results in increased expression of SUCLG1 mRNA (PMID 37236586)
- [Cadmium Chloride results in increased abundance of Cadmium] which results in decreased expression of SUCO mRNA (PMID 37236586)
- [Cadmium Chloride results in increased abundance of Cadmium] which results in increased expression of SUCO mRNA (PMID 37325564)
- [Cadmium Chloride results in increased abundance of Cadmium] which results in decreased expression of SUDS3 mRNA (PMID 37325564)
- [Cadmium Chloride results in increased abundance of Cadmium] which results in increased expression of SUDS3 mRNA (PMID 28111341)
- [Cadmium Chloride results in increased abundance of Cadmium] which results in decreased expression of SUFU mRNA (PMID 37236586)
- [Cadmium Chloride results in increased abundance of Cadmium] which results in decreased expression of SULF2 mRNA (PMID 37236586)
- [Cadmium Chloride results in increased abundance of Cadmium] which results in increased expression of SULT1B1 mRNA (PMID 37236586)
- [Cadmium Chloride results in increased abundance of Cadmium] which results in decreased expression of SULT1D1 mRNA (PMID 37236586)
- [Cadmium Chloride results in increased abundance of Cadmium] which results in increased expression of SULT2A8 mRNA (PMID 37236586)
- [Cadmium Chloride results in increased abundance of Cadmium] which results in increased expression of SULT5A1 mRNA (PMID 37236586)
- 2-(2-amino-3-methoxyphenyl)-4H-1-benzopyran-4-one inhibits the reaction [Cadmium Chloride affects the localization of SUMO1 protein] (PMID 12508112)
- SB 203580 inhibits the reaction [Cadmium Chloride affects the localization of SUMO1 protein] (PMID 12508112)
- [Methylnitronitrosoguanidine co-treated with Cadmium Chloride] results in increased expression of SUMO2 mRNA (PMID 19840844)
- [Cadmium Chloride results in increased abundance of Cadmium] which results in decreased expression of SUN2 mRNA (PMID 37236586)
- [Cadmium Chloride results in increased abundance of Cadmium] which results in increased expression of SUPT6 mRNA (PMID 28111341)
- [Cadmium Chloride results in increased abundance of Cadmium] which results in increased expression of SURF1 mRNA (PMID 37236586)
- [Cadmium Chloride results in increased abundance of Cadmium] which results in decreased expression of SUSD1 mRNA (PMID 37236586, 37325564)
- [Cadmium Chloride results in increased abundance of Cadmium] which results in decreased expression of SUSD2 mRNA (PMID 37325564)
- [Cadmium Chloride results in increased abundance of Cadmium] which results in increased expression of SUSD3 mRNA (PMID 37236586, 37325564)
- [Cadmium Chloride results in increased abundance of Cadmium] which results in decreased expression of SUSD6 mRNA (PMID 37236586)
- [Cadmium Chloride results in increased abundance of Cadmium] which results in increased expression of SUV39H2 mRNA (PMID 37236586)
- [Cadmium Chloride results in increased abundance of Cadmium] which results in increased expression of SWI5 mRNA (PMID 37236586)
- [Cadmium Chloride results in increased abundance of Cadmium] which results in decreased expression of SYF2 mRNA (PMID 37236586)
- [Methylnitronitrosoguanidine co-treated with Cadmium Chloride] results in increased expression of SYN1 mRNA (PMID 19840844)
- [Cadmium Chloride results in increased abundance of Cadmium] which results in decreased expression of SYN2 protein (PMID 32735850)
- Curcumin inhibits the reaction [[Cadmium Chloride results in increased abundance of Cadmium] which results in decreased expression of SYN2 protein] (PMID 32735850)
- Pioglitazone inhibits the reaction [[Cadmium Chloride results in increased abundance of Cadmium] which results in decreased expression of SYN2 protein] (PMID 32735850)
- [Cadmium Chloride results in increased abundance of Cadmium] which results in decreased expression of SYNCRIP mRNA (PMID 37236586)
- [Cadmium Chloride results in increased abundance of Cadmium] which results in increased expression of SYNDIG1L mRNA (PMID 37325564)
- [Cadmium Chloride results in increased abundance of Cadmium] which results in decreased expression of SYNE1 mRNA (PMID 37236586)
- [Cadmium Chloride results in increased abundance of Cadmium] which results in increased expression of SYNE3 mRNA (PMID 37236586)
- [Cadmium Chloride results in increased abundance of Cadmium] which affects the expression of SYNM mRNA (PMID 28111341)
- [Cadmium Chloride results in increased abundance of Cadmium] which results in decreased expression of SYP mRNA (PMID 30614199)
- [Cadmium Chloride results in increased abundance of Cadmium] which results in decreased expression of SYP protein (PMID 30614199)
- [Cadmium Chloride results in increased abundance of Cadmium] which results in decreased expression of SYPL1 mRNA (PMID 37236586)
- [Cadmium Chloride results in increased abundance of Cadmium] which results in increased expression of SYT1 mRNA (PMID 37236586)
- [Cadmium Chloride results in increased abundance of Cadmium] which results in decreased expression of SYT8 mRNA (PMID 37325564)
- [Cadmium Chloride results in increased abundance of Cadmium] which results in decreased expression of SYTL1 mRNA (PMID 28111341)
- [Cadmium Chloride results in increased abundance of Cadmium] which results in increased expression of SZRD1 mRNA (PMID 28111341)
- [Cadmium Chloride results in increased abundance of Cadmium] which results in decreased expression of TAB2 mRNA (PMID 37236586)
- [Cadmium Chloride results in increased abundance of Cadmium] which results in decreased expression of TAB3 mRNA (PMID 37236586)
- [Cadmium Chloride results in increased abundance of Cadmium] which results in decreased expression of TACC1 mRNA (PMID 37236586)
- [Cadmium Chloride results in increased abundance of Cadmium] which results in increased expression of TADA2A mRNA (PMID 37236586)
- [Cadmium Chloride results in increased abundance of Cadmium] which results in increased expression of TAF1A mRNA (PMID 37236586)
- [Cadmium Chloride results in increased abundance of Cadmium] which results in increased expression of TAF1D mRNA (PMID 37236586)
- [Cadmium Chloride results in increased abundance of Cadmium] which results in decreased expression of TAF2 mRNA (PMID 37236586)
- [Cadmium Chloride results in increased abundance of Cadmium] which results in decreased expression of TAF4 mRNA (PMID 37325564)
- [Cadmium Chloride results in increased abundance of Cadmium] which results in decreased expression of TAF4B mRNA (PMID 37236586)
- [Cadmium Chloride results in increased abundance of Cadmium] which results in increased expression of TAF4B mRNA (PMID 37325564)
- [Cadmium Chloride results in increased abundance of Cadmium] which results in increased expression of TAF5 mRNA (PMID 37236586)
- [Cadmium Chloride results in increased abundance of Cadmium] which results in increased expression of TAF7L mRNA (PMID 37325564)
- [Cadmium Chloride results in increased abundance of Cadmium] which results in decreased expression of TAGLN mRNA (PMID 37325564)
- [Cadmium Chloride results in increased abundance of Cadmium] which results in increased expression of TALDO1 mRNA (PMID 37236586)
- [Cadmium Chloride results in increased abundance of Cadmium] which results in decreased expression of TANC2 mRNA (PMID 37236586)
- [Cadmium Chloride results in increased abundance of Cadmium] which results in decreased expression of TAOK1 mRNA (PMID 37236586)
- [Cadmium Chloride results in increased abundance of Cadmium] which results in decreased expression of TAP1 mRNA (PMID 37325564)
- [Cadmium Chloride results in increased abundance of Cadmium] which results in increased expression of TAP1 mRNA (PMID 37236586)
- [Cadmium Chloride results in increased abundance of Cadmium] which results in decreased expression of TAPBP mRNA (PMID 37325564)
- [Cadmium Chloride results in increased abundance of Cadmium] which results in increased expression of TAPBP mRNA (PMID 28111341)
- [Cadmium Chloride results in increased abundance of Cadmium] which affects the expression of TARDBP mRNA (PMID 28111341)
- [Cadmium Chloride results in increased abundance of Cadmium] which results in decreased expression of TARDBP mRNA (PMID 37236586)
- [Cadmium Chloride results in increased abundance of Cadmium] which results in decreased expression of TARS1 mRNA (PMID 37236586)
- [Cadmium Chloride results in increased abundance of Cadmium] which results in increased expression of TAS1R3 mRNA (PMID 37236586)
- [Cadmium Chloride results in increased abundance of Cadmium] which results in decreased expression of TASOR2 mRNA (PMID 37236586)
- [Cadmium Chloride results in increased abundance of Cadmium] which results in decreased expression of TAT mRNA (PMID 37236586)
- [Cadmium Chloride results in increased abundance of Cadmium] which results in increased expression of TBC1D10A mRNA (PMID 37236586)
- [Cadmium Chloride results in increased abundance of Cadmium] which results in decreased expression of TBC1D12 mRNA (PMID 37236586)
- [Cadmium Chloride results in increased abundance of Cadmium] which results in decreased expression of TBC1D15 mRNA (PMID 37236586)
- [Cadmium Chloride results in increased abundance of Cadmium] which results in increased expression of TBC1D16 mRNA (PMID 37236586)
- [Cadmium Chloride results in increased abundance of Cadmium] which results in increased expression of TBC1D22B mRNA (PMID 37236586)
- [Cadmium Chloride results in increased abundance of Cadmium] which results in decreased expression of TBC1D23 mRNA (PMID 37236586)
